# PRKCE (protein kinase C epsilon)

Organism: Homo sapiens
Source: PhosphoSitePlus regulatory sites

Modified sites with a known effect (10):
- K321 ubiquitylation: TNSGQRRkKLIAGAE | function: molecular association, regulation | process: carcinogenesis, induced; transcription, induced; signaling pathway regulation | protein binding: IKKG (induced) | note: regulation of NF-kB and EGFR pathways in PKM2 upregulation and tumorigenesis | PMID 23123196
- S346 phosphorylation: SEEDRSKsAPTSPCD | function: molecular association, regulation | process: cell cycle regulation; transcription, altered | protein binding: 14-3-3 beta (induced); 14-3-3 zeta (induced) | PMID 18458086; 18604201; 34143863
- T349 phosphorylation: DRSKSAPtSPCDQEI | function: molecular association, regulation | protein binding: 14-3-3 zeta (disrupted) | PMID 34143863
- S350 phosphorylation: RSKSAPTsPCDQEIK | function: molecular association, regulation; intracellular localization; phosphorylation | process: cell cycle regulation | protein binding: 14-3-3 zeta (disrupted) | note: C1A and C1B domains are necessary for localization, and inter-C1 domain (IC1D) domains for retention at the midbody, S350 dephosphorylation is necessary for 14-3-3 complex assembly, and for Aurora B S227 phosphorylation at the midbody | PMID 18604201; 34143863
- S368 phosphorylation: NNIRKALsFDNRGEE | function: molecular association, regulation | process: cell cycle regulation; transcription, altered | protein binding: 14-3-3 beta (induced) | PMID 18458086; 18604201
- K534 sumoylation: GVIYRDLkLDNILLD | domain Pkinase | function: sumoylation; enzymatic activity, induced | note: PKCE phosphorylation is required for it's sumoylation; K534 sumoylation plays a critical role in the development of in?ammatory thermal hyperalgesia | PMID 33027667
- T566 phosphorylation: LNGVTTTtFCGTPDY | domain Pkinase | function: molecular association, regulation; intracellular localization; enzymatic activity, induced | process: cell growth, induced | protein binding: AKAP9 (disrupted) | PMID 10945988; 11964154; 21806543
- Y573 phosphorylation: TFCGTPDyIAPEILQ | domain Pkinase | function: molecular association, regulation | protein binding: PLCG1 (induced) | PMID 17561374
- T710 phosphorylation: TREEPVLtLVDEAIV | domain Pkinase_C | function: enzymatic activity, induced | process: cell growth, induced | PMID 21806543
- S729 phosphorylation: QEEFKGFsYFGEDLM | domain Pkinase_C | function: sumoylation; molecular association, regulation; intracellular localization; phosphorylation; enzymatic activity, induced | process: cell growth, induced | protein binding: AKAP9 (disrupted) | PMID 10945988; 11964154; 21806543; 33027667; 37159499

Protein type: EC 2.7.11.13; KINASE; Kinase, protein; Protein kinase, AGC; Protein kinase, Ser/Thr (non-receptor)
UniProt: Q02156
